# NOTCH1 (notch receptor 1) (part 1 of 2)

Organism: Homo sapiens
Source: CollecTRI2
Regulator class: transcription cofactor
Content: signed links from curated resources and from text mining of abstracts (ExTRI2); counts in brackets are statements of an increase or a decrease

Activated targets (385):
- ABCB1 (ATP binding cassette subfamily B member 1): ExTRI2; PMID 27468877, 27727250, 24700253, 35526251
- ABCC1: ExTRI2 (17 up, 2 down); PMID 31571144, 31747319, 22143792, 24782036, 24700253, 31927049, 29548748, 26362310 and 1 more
- ABCG2: ExTRI2; PMID 30405889
- ACAN (aggrecan): ExTRI2 (2 up, 0 down); PMID 28526405, 31249601
- ACTA1: ExTRI2 (4 up, 0 down); PMID 24628678, 30996132, 27194451, 23688168
- ACTA2: GOA; PMID 20951801
- ACTG2: ExTRI2 (3 up, 1 down); PMID 28776666, 20056840, 28672967, 21812518
- ADAM10: ExTRI2 (3 up, 0 down); PMID 26867947, 26283728, 33535178
- ADAM12: ExTRI2 (2 up, 0 down); PMID 21518768
- ADAM17: ExTRI2 (2 up, 0 down); PMID 32829169, 22772468
- ADAM19 (ADAM metallopeptidase domain 19): TFactS, SIGNOR (3 up, 0 down); PMID 10933396
- ADAMTS5: ExTRI2; PMID 26851274
- AHR: ExTRI2; PMID 35605191
- AKT1: ExTRI2 (28 up, 3 down); PMID 22056375, 28718726, 25543484, 27888063, 28627671, 20372862, 21813561, 20658545 and 23 more
- ALDH1A1: ExTRI2 (2 up, 0 down); PMID 30644602, 33381038
- ALDH1A2 (aldehyde dehydrogenase 1 family member A2): ExTRI2; PMID 21311046
- ALPP: ExTRI2 (3 up, 0 down); PMID 21471203, 19407244, 24810405
- ANGPT1: ExTRI2 (2 up, 0 down); PMID 17395855, 34911853
- APH1A: ExTRI2; PMID 36973704
- APLN: ExTRI2; PMID 31276627
- APOE: ExTRI2; PMID 33925547
- ASPH: ExTRI2; PMID 29204305
- BCL11B: SIGNOR (2 up, 0 down); PMID 22577461
- BCL2: ExTRI2, TFactS, SIGNOR (20 up, 11 down); PMID 9881968, 16990763, 28507277, 26398771, 23948289, 27888063, 22291092, 28718726 and 20 more
- BCL2L1: ExTRI2 (4 up, 1 down); PMID 24760075, 22580499, 15563463, 24416200, 20805882
- BECN1: ExTRI2 (4 up, 1 down); PMID 36834623, 31250610, 25920606, 31075347, 34389314
- BMI1: ExTRI2; PMID 30297829
- BMP10: ExTRI2, GOA (2 up, 0 down); PMID 17336907
- BSG: ExTRI2; PMID 21785827
- CARD11: ExTRI2; PMID 34223928
- CASP3: ExTRI2, TFactS (10 up, 6 down); PMID 15068794, 25433026, 25543484, 29188781, 28927098, 19403345, 29532851, 28237486 and 8 more
- CASR: ExTRI2 (4 up, 0 down); PMID 27581537
- CCL2: ExTRI2 (3 up, 1 down); PMID 31270884, 26662286, 26206887, 29932924, 35092356
- CCL20: ExTRI2; PMID 27099134
- CCL5: ExTRI2 (3 up, 0 down); PMID 30036609, 26206887
- CCN3: ExTRI2; PMID 24308033
- CCN4: ExTRI2 (5 up, 0 down); PMID 22715413, 27813493, 36241874, 21516124
- CCNB1: ExTRI2; PMID 22580499, 21165952
- CCND1: ExTRI2 (30 up, 4 down); PMID 19915977, 18991739, 33294429, 11486031, 28507277, 26398771, 19771395, 29425642 and 23 more
- CCND2: ExTRI2; PMID 15067010
- CCND3: ExTRI2; PMID 15067010, 35968819
- CCNE1: ExTRI2; PMID 29425642
- CCNE2: ExTRI2; PMID 34453945
- CCR7: ExTRI2; PMID 19536265, 34223928, 32582141
- CD24: ExTRI2 (2 up, 0 down); PMID 21665937, 29928131
- CD40: ExTRI2 (2 up, 0 down); PMID 24628678, 24124746
- CD44: ExTRI2, GOA, SIGNOR (12 up, 0 down); PMID 15107403, 10933396, 29781813, 25914224, 21463919, 24944018, 21665937, 23964856 and 2 more
- CD5: ExTRI2; PMID 18815281
- CD69: ExTRI2; PMID 30629982
- CD82: ExTRI2 (2 up, 1 down); PMID 16126912, 29085444
- CDC20: ExTRI2 (2 up, 0 down); PMID 33411691
- CDC42: ExTRI2; PMID 34582616
- CDH2: ExTRI2, TFactS (14 up, 1 down); PMID 16618740, 28402268, 19481073, 28828681, 36793762, 30405889, 32547317, 34922602 and 4 more
- CDH5: ExTRI2, GOA (4 up, 4 down); PMID 14701881, 33435713, 30021650, 30338818, 27849611, 34922602, 30681366
- CDK1: ExTRI2; PMID 30086426
- CDK4: ExTRI2 (5 up, 0 down); PMID 29425642, 26398771, 30431136, 24336972, 24004240
- CDK5: ExTRI2; PMID 18662245
- CDKN1A: ExTRI2, TFactS (19 up, 15 down); PMID 11306509, 14670925, 11432830, 24801890, 26398771, 15964998, 15866158, 27343556 and 27 more
- CEBPA (CCAAT enhancer binding protein alpha): ExTRI2 (2 up, 1 down); PMID 28893952, 34408185, 28413478, 17581254
- CFD (complement factor D): ExTRI2; PMID 12949072
- CHI3L1: ExTRI2; PMID 23226395
- CIITA: ExTRI2; PMID 21321116
- CKM: ExTRI2; PMID 10607593
- COL2A1: GOA; PMID 22110751
- CR2: TFactS; PMID 10644343
- CREB1: ExTRI2; PMID 34453945
- CRYAB: ExTRI2; PMID 33925547
- CSF1R: ExTRI2; PMID 18497996
- CSF2: ExTRI2; PMID 32048500
- CSHL1: ExTRI2 (2 up, 0 down); PMID 21880906, 18055448
- CTNNB1: ExTRI2 (10 up, 8 down); PMID 29207146, 37227119, 36834623, 26735577, 16608439, 36114543, 23807483, 32631394 and 8 more
- CUX1: ExTRI2; PMID 15499562
- CX3CR1: ExTRI2; PMID 31726181
- CXCL13: ExTRI2; PMID 27099134
- CXCL16: ExTRI2; PMID 31270884
- CXCL3: ExTRI2; PMID 30036609
- CXCL6: ExTRI2; PMID 27384993
- CXCL8: ExTRI2 (5 up, 0 down); PMID 27398151, 31105691
- CXCR4: ExTRI2 (3 up, 1 down); PMID 31382985, 30021650, 21984373, 34755661, 28279221
- CYBB: ExTRI2; PMID 30510400, 35441079
- CYFIP1: ExTRI2; PMID 28410392
- CYP11A1: ExTRI2; PMID 37106514
- DAB1: ExTRI2; PMID 26635527
- DEPTOR (DEP domain containing MTOR interacting protein): ExTRI2 (2 up, 0 down); PMID 27593934
- DLK1 (delta like non-canonical Notch ligand 1): ExTRI2 (2 up, 1 down); PMID 35211114, 34408185, 28823832, 17581254
- DLK2: ExTRI2; PMID 33368614
- DLL1: ExTRI2, GOA (12 up, 2 down); PMID 14701881, 19724883, 32829169, 26091508, 28366784, 24284009, 22534744, 36323228 and 5 more
- DLL3: ExTRI2 (4 up, 0 down); PMID 28366784, 29975944, 35429490, 35382168
- DLL4: ExTRI2, GOA (14 up, 2 down); PMID 14701881, 27926858, 34831307, 19228774, 26872979, 31863921, 32647881, 27697639 and 14 more
- DMP1 (dentin matrix acidic phosphoprotein 1): ExTRI2; PMID 37227119
- DTX1: ExTRI2, TFactS (9 up, 4 down); PMID 10933396, 9881968, 15356142, 37213235, 19340001, 17698635, 20861909, 18635581 and 13 more
- DUSP1: ExTRI2 (2 up, 1 down); PMID 24950189, 24509876
- DUSP22: ExTRI2; PMID 28017968
- E2F1 (E2F transcription factor 1): ExTRI2 (3 up, 0 down); PMID 30431136, 24336972, 15067010
- EBF1: ExTRI2; PMID 18815281, 15920012
- EDNRB: ExTRI2; PMID 26124113
- EFNB2: ExTRI2, GOA (6 up, 2 down); PMID 17336907, 27069008, 22245843, 21301413, 21700774, 15107403, 30021650
- EGFR (epidermal growth factor receptor): ExTRI2 (9 up, 4 down); PMID 18359760, 29425642, 20551051, 30425527, 20337085, 19771395, 37009256, 20193370 and 2 more
- EIF6: ExTRI2 (2 up, 1 down); PMID 22348144, 30078681
- ELF5: ExTRI2; PMID 28215940
- ELK3: ExTRI2; PMID 36328194
- ENAH: ExTRI2 (8 up, 0 down); PMID 37024946, 36711751, 27901093
- EOGT: ExTRI2; PMID 34595264
- EPAS1: ExTRI2 (2 up, 0 down); PMID 27384993, 26851274
- EPCAM: ExTRI2 (2 up, 0 down); PMID 21463919
- EPHB4: ExTRI2; PMID 22245843, 25830332
- ERBB2: ExTRI2, SIGNOR (4 up, 0 down); PMID 16554461, 19276287, 20443831
- ESM1: ExTRI2; PMID 20616313
- ESR1: ExTRI2; PMID 23863842
- EZH2: ExTRI2; PMID 22914328
- FABP4: ExTRI2 (3 up, 1 down); PMID 27568980, 28413478
- FABP7: ExTRI2, SIGNOR (12 up, 0 down); PMID 16554461, 22836445, 18593473, 12853432, 29141398, 22394407, 19571148, 15879553 and 1 more
- FCER2: ExTRI2; PMID 11390591
- FGF2: ExTRI2 (5 up, 0 down); PMID 20817637, 37679983
- FLT1: ExTRI2 (3 up, 2 down); PMID 28618922, 20739676, 20298529, 32529705, 23904188, 21228388
- FN1: ExTRI2 (7 up, 1 down); PMID 24917500, 36793762, 38062730, 28781671, 26728369, 23691527, 26206887, 25544568
- FOXL2: ExTRI2; PMID 21730020, 23084143
- FOXM1: ExTRI2; PMID 20658545
- FOXO1 (forkhead box O1): ExTRI2; PMID 24302004
- FOXP3: ExTRI2 (5 up, 1 down); PMID 29620159, 26714886, 23578365, 18550850, 34335900
- FUT4: ExTRI2; PMID 24730386
- G6PC1: ExTRI2 (2 up, 1 down); PMID 24730386, 21804540, 27428080
- GATA2: ExTRI2, TFactS (3 up, 1 down); PMID 15689374, 11719365, 18528438, 26204127
- GATA3: ExTRI2, TFactS (6 up, 0 down); PMID 15356142, 17658279, 20660789, 16317090, 17658278, 20626467, 24301524
- GFAP: ExTRI2 (4 up, 1 down); PMID 29076782, 25736717, 37948517, 11171394, 17510983
- GFI1 (growth factor independent 1 transcriptional repressor): ExTRI2; PMID 34162555
- GIMAP5: ExTRI2; PMID 20817506
- GJA4: ExTRI2; PMID 24917500
- GJA5: ExTRI2 (2 up, 0 down); PMID 32999360, 25871831
- GLI1: ExTRI2; PMID 33765345
- GLI3: ExTRI2; PMID 25995356
- GPIHBP1: ExTRI2; PMID 26586663
- GRIN2B: ExTRI2; PMID 29410010
- GZMB: ExTRI2; PMID 19265115, 27612641
- HAPLN1: ExTRI2; PMID 25587024
- HES1: ExTRI2, TFactS, GOA, SIGNOR, Pavlidis2021 (176 up, 29 down); PMID 10933396, 12814948, 7566092, 10066785, 10205173, 9819428, 11120788, 10520600 and 298 more
- HES2: ExTRI2; PMID 21372592, 35968819
- HES3 (hes family bHLH transcription factor 3): ExTRI2; PMID 16799564
- HES4 (hes family bHLH transcription factor 4): ExTRI2; PMID 37213235, 31919081
- HES5: ExTRI2, TFactS, Pavlidis2021 (36 up, 3 down); PMID 10205173, 10520600, 11741889, 22331706, 17548161, 34912225, 36550333, 24032544 and 43 more
- HES7 (hes family bHLH transcription factor 7): ExTRI2, Pavlidis2021; PMID 23326414, 27150622
- HEY1: ExTRI2, TFactS, GOA, SIGNOR, Pavlidis2021 (40 up, 1 down); PMID 12814948, 14739937, 11486045, 10964718, 11486044, 11971902, 20007915, 21956839 and 62 more
- HEY2: ExTRI2, TFactS, GOA, Pavlidis2021 (18 up, 0 down); PMID 12814948, 11486045, 11486044, 11971902, 11095750, 11741889, 20007915, 21398698 and 24 more
- HEYL: ExTRI2, GOA, SIGNOR (8 up, 0 down); PMID 20951801, 11044625, 28019674, 22075160, 35563828, 27150622, 20890042, 18813803
- HIF1A: ExTRI2 (19 up, 3 down); PMID 27279286, 25976178, 35410206, 23749167, 31250610, 15192074, 29717634, 36183290 and 10 more
- HLA-C: ExTRI2; PMID 23579095
- HOXA5: SIGNOR (2 up, 0 down); PMID 16990763
- HRAS: ExTRI2; PMID 10087329
- HSF1: ExTRI2 (5 up, 1 down); PMID 31673056, 34504645, 30038221
- ID1: ExTRI2; PMID 24950189
- IDO1: ExTRI2; PMID 32545442, 24415757
- IFNB1: ExTRI2; PMID 32674293
- IGF1R: ExTRI2 (3 up, 1 down); PMID 20154720, 21807868, 21737748, 25786252
- IGFBP1: ExTRI2; PMID 31201143
- IGKV1-27: ExTRI2; PMID 36410023
- IGKV2D-30: ExTRI2; PMID 24469571
- IKBKB: ExTRI2; PMID 31866380
- IKZF1: ExTRI2; PMID 25655195
- IL10: ExTRI2 (2 up, 0 down); PMID 30347531, 21156799
- IL17A: ExTRI2 (2 up, 0 down); PMID 35140496, 31863921, 29523162
- IL1B (interleukin 1 beta): ExTRI2 (4 up, 0 down); PMID 34981118, 37386638, 25544568, 35489123
- IL22: ExTRI2; PMID 30473538
- IL2RA: ExTRI2, SIGNOR (4 up, 0 down); PMID 10933396, 17698635, 30629982, 26608918
- IL33 (interleukin 33): ExTRI2 (7 up, 1 down); PMID 32169443, 30259982, 22809957, 30213787
- IL4: ExTRI2 (4 up, 1 down); PMID 24628678, 35434013, 25821223, 19951586
- IL6: ExTRI2 (12 up, 2 down); PMID 21983868, 30347531, 31948324, 33109684, 30036609, 34025650, 20739676, 18449946 and 9 more
- IL7R: ExTRI2, SIGNOR (9 up, 0 down); PMID 22577461, 37213235, 26108691, 2715085, 19349467, 27821177, 22695916, 38040752 and 4 more
- IL9: ExTRI2; PMID 22503540
- ISL1: ExTRI2 (2 up, 0 down); PMID 19620969, 29653750
- ITGA9: ExTRI2 (2 up, 0 down); PMID 24917500
- ITGAL: ExTRI2; PMID 24829201
- ITGAM (integrin subunit alpha M): ExTRI2; PMID 24829201
- ITGB1 (integrin subunit beta 1): ExTRI2 (3 up, 0 down); PMID 28266574, 17664272, 21785827, 29966664
- ITGB2: ExTRI2; PMID 24829201
- JAG1 (jagged canonical Notch ligand 1): ExTRI2 (45 up, 2 down); PMID 25767274, 26206887, 35410206, 12930775, 21749980, 19481073, 29743479, 24307639 and 42 more
- JAG2: ExTRI2 (4 up, 1 down); PMID 33094831, 25643827, 28366784, 35392173, 36323228, 32144922
- JAK2: ExTRI2; PMID 30529759
- JUN: ExTRI2 (2 up, 0 down); PMID 17425682, 25168760
- KDM1A: ExTRI2; PMID 37869646, 34294143
- KDM4A: ExTRI2; PMID 36592610
- KDM5A: ExTRI2; PMID 32234357
- KHDRBS1: ExTRI2; PMID 31075347
- KITLG: ExTRI2; PMID 17611229
- KLF5: ExTRI2; PMID 26818247
- KRAS: ExTRI2; PMID 19771395
- KRT1: ExTRI2; PMID 25982147
- KRT10: ExTRI2; PMID 25982147
- KRT12 (keratin 12): ExTRI2; PMID 28605808
- KRT13: ExTRI2 (2 up, 0 down); PMID 29785394, 22330335
- KRT20: ExTRI2 (3 up, 3 down); PMID 26165233, 29573199, 33121237
- KRT6B: ExTRI2; PMID 26629239
- LCK: ExTRI2; PMID 11907069
- LEPR: ExTRI2 (2 up, 0 down); PMID 30951821
- LFNG: ExTRI2, SIGNOR (6 up, 1 down); PMID 22298955, 15207708, 10330372, 11262239, 28366784, 27156840, 31888685
- LGR5: ExTRI2 (2 up, 1 down); PMID 30696875, 26933171, 25835502
- LOX: ExTRI2; PMID 31205475
- LRP8: ExTRI2; PMID 35449212
- LYVE1: ExTRI2; PMID 23615281
- MAF: ExTRI2; PMID 35605191
- MAG: ExTRI2 (3 up, 0 down); PMID 14567914, 24032544
- MANEA (mannosidase endo-alpha): ExTRI2; PMID 37842185
- MAPK1: ExTRI2 (4 up, 0 down); PMID 26398771, 23533157, 24472723, 29048612, 36067712
- MAPK8: ExTRI2 (4 up, 1 down); PMID 25168760, 28507277, 29024000, 36381313
- MCAM: ExTRI2; PMID 37983940
- MCL1: ExTRI2 (4 up, 0 down); PMID 23872918, 27888063, 34025650, 15531372, 20372862, 32635645
- MESP1: ExTRI2 (2 up, 1 down); PMID 17306789, 10330372
- MESP2: ExTRI2; PMID 10330372, 11262239
- MET: ExTRI2; PMID 23964856
- MGP: ExTRI2 (2 up, 0 down); PMID 25871831
- MIR144: ExTRI2; PMID 21929751
- MIR145: ExTRI2; PMID 30059548
- MIR151A: ExTRI2; PMID 27191259
- MIR34A: ExTRI2; PMID 29175286
- MKI67: ExTRI2; PMID 21990372
- MMP1 (matrix metallopeptidase 1): ExTRI2; PMID 28526405
- MMP13: ExTRI2 (2 up, 0 down); PMID 31666602, 28526405, 34769441
- MMP14: ExTRI2 (2 up, 0 down); PMID 24571988, 26283728
- MMP2: ExTRI2, GOA (13 up, 5 down); PMID 22490851, 25902289, 23468978, 23179396, 29207146, 23289374, 25637217, 26094772 and 11 more
- MMP9: ExTRI2 (34 up, 6 down); PMID 30753135, 27398151, 19290049, 35306046, 22490851, 19771395, 25902289, 28507277 and 21 more
- MSI1: ExTRI2; PMID 24436056
- MTA1 (metastasis associated 1): ExTRI2 (2 up, 0 down); PMID 29085444
- MTOR: ExTRI2 (6 up, 1 down); PMID 35212196, 25543484, 20372862, 37632963, 27070592, 21631271
- MUC5AC: ExTRI2 (4 up, 0 down); PMID 21622856, 34890988
- MVP: ExTRI2 (3 up, 0 down); PMID 30336197
- MYC (MYC proto-oncogene, bHLH transcription factor): ExTRI2, TFactS, SIGNOR (40 up, 6 down); PMID 10644343, 16847353, 37213235, 33094831, 29732315, 17114293, 17329972, 19340001 and 64 more
- MYD88: ExTRI2; PMID 24223152
- MYF5: ExTRI2; PMID 20628604
- MYLK3: ExTRI2 (2 up, 0 down); PMID 26703474
- MYOCD: ExTRI2 (2 up, 2 down); PMID 19620969, 29653750, 28504250
- NANOG: ExTRI2 (5 up, 0 down); PMID 30941836, 22992387, 32555153, 27191259, 36381313, 30405889
- NCOR2: ExTRI2; PMID 28366784
- NCSTN: ExTRI2; PMID 28366784
- NEDD4: ExTRI2; PMID 34543615
- NFATC1: ExTRI2; PMID 37227119
- NFE2L2 (NFE2 like bZIP transcription factor 2): ExTRI2; PMID 31927049
- NFIA: ExTRI2; PMID 23615612
- NFKB1: ExTRI2, TFactS, SIGNOR (4 up, 0 down); PMID 11591772, 24301524
- NFKB2: ExTRI2, TFactS, SIGNOR (6 up, 0 down); PMID 9528780, 11115605, 27697639, 27667278
- NGF: ExTRI2 (4 up, 0 down); PMID 26491050, 32318748
- NKX2-5: ExTRI2 (3 up, 0 down); PMID 18832173, 29653750, 29175286
- NOS2: ExTRI2 (3 up, 2 down); PMID 23989801, 31182110, 25680284, 18449946, 29532851, 34503126
- NOS3: ExTRI2 (3 up, 0 down); PMID 35870071, 23989801
- NOTCH1: SIGNOR (2 up, 0 down); PMID 16990763
- NOTCH2: ExTRI2 (4 up, 1 down); PMID 37227119, 26293507, 28366784, 32144922, 36323228
- NOTCH3: ExTRI2 (9 up, 4 down); PMID 37213235, 26108691, 16688224, 20861909, 16838279, 31001470, 18158565, 23055528 and 8 more
- NOTCH4: ExTRI2 (2 up, 0 down); PMID 18593923, 10964583
- NPM1: ExTRI2 (3 up, 3 down); PMID 28321119, 36282861
- NR5A1: ExTRI2; PMID 37106514
- NRARP: ExTRI2, TFactS (3 up, 2 down); PMID 15325262, 11783997, 29398135, 26586707, 22863622, 19293180
- NRG1: ExTRI2 (3 up, 0 down); PMID 22249266, 23480537, 31591643, 32828943, 17336907
- NRP1: ExTRI2, GOA (4 up, 0 down); PMID 15107403, 25830332, 30021650
- NT5E (5'-nucleotidase ecto): ExTRI2 (2 up, 0 down); PMID 37391408
- NTN4: ExTRI2 (3 up, 0 down); PMID 30784178
- OLFM4: ExTRI2; PMID 25835502
- OLIG2: ExTRI2 (2 up, 0 down); PMID 24898819
- ORAI1: ExTRI2 (2 up, 0 down); PMID 29753044, 29307746
- OTX2: ExTRI2; PMID 26091508
- PAX6: ExTRI2 (6 up, 1 down); PMID 22331706, 35832093, 20628604, 30312604, 24436056, 22525134
- PAX7: ExTRI2; PMID 18957511
- PAX8: ExTRI2; PMID 23594881
- PCK1 (phosphoenolpyruvate carboxykinase 1): ExTRI2; PMID 24730386
- PCNA: ExTRI2 (4 up, 1 down); PMID 32169443, 15964998, 19143760, 24416200, 36573331
- PDCD10: ExTRI2; PMID 20854465
- PDGFRA (platelet derived growth factor receptor alpha): ExTRI2; PMID 29076551
- PDGFRB: ExTRI2; PMID 30902967
- PDK1: ExTRI2; PMID 30770351
- PDP1: ExTRI2; PMID 25798621
- PDPN: ExTRI2; PMID 23615281
- PDX1: ExTRI2 (4 up, 1 down); PMID 24705209, 28966671
- PECAM1 (platelet and endothelial cell adhesion molecule 1): ExTRI2 (2 up, 0 down); PMID 29674611, 30021650
- PIN1: ExTRI2, SIGNOR (4 up, 0 down); PMID 19151708, 27770268
- PLA2G2A: ExTRI2; PMID 19023031
- PLAU: ExTRI2 (8 up, 1 down); PMID 31270884, 23468978, 28747631, 19147749, 30100736
- PLAUR: ExTRI2 (2 up, 0 down); PMID 19147749, 31270884
- POU5F1: ExTRI2 (3 up, 2 down); PMID 30941836, 23964856, 24730386, 30405889, 37850827
- PPARG: ExTRI2, SIGNOR (5 up, 1 down); PMID 12107827, 32274896, 33021719, 25882068, 28413478, 34408185, 17581254
- PPP3CA: ExTRI2; PMID 32005345
- PRAP1: ExTRI2 (2 up, 0 down); PMID 20052673, 22004682
- PRKAA1: ExTRI2; PMID 36416244
- PRKDC (protein kinase, DNA-activated, catalytic subunit): ExTRI2; PMID 29482073, 29126793
- PRL: ExTRI2; PMID 31201143
- PROM1: ExTRI2 (8 up, 0 down); PMID 27489358, 27476721, 30644602, 36381313, 33381038, 23881612
- PTGS2: ExTRI2 (13 up, 0 down); PMID 19290049, 23053901, 19228814, 29781036, 19491270, 24469571, 21156799, 31948324
- PTK2: ExTRI2 (4 up, 1 down); PMID 27191259, 25110169, 28627671, 21785827
- PTK2B: ExTRI2; PMID 26398771
- PTPRCAP: ExTRI2; PMID 34503126
- PTPRK (protein tyrosine phosphatase receptor type K): ExTRI2; PMID 25609089
- PXN: ExTRI2; PMID 38062730
- RAC1: ExTRI2 (2 up, 0 down); PMID 23688168
- RAG1: ExTRI2 (3 up, 0 down); PMID 34322489
- RAG2: ExTRI2 (3 up, 0 down); PMID 34322489
- RBPJ: ExTRI2 (4 up, 0 down); PMID 27343556, 26499442, 21305512, 31866380, 11245918, 8643633, 33708131, 12853432 and 3 more
- REL: TFactS; PMID 11591772
- RELA (RELA proto-oncogene, NF-kB subunit): ExTRI2, TFactS (3 up, 0 down); PMID 11591772, 29410396, 25544568
- RELB: ExTRI2, TFactS (2 up, 0 down); PMID 11591772, 17329966
- REN: ExTRI2, TFactS (4 up, 0 down); PMID 15792957, 38001984
- RFC4: ExTRI2; PMID 33976158
- RGS2: ExTRI2; PMID 34453945
- RHBDF2: ExTRI2; PMID 30297396
- RHOU (ras homolog family member U): ExTRI2 (2 up, 1 down); PMID 28747631, 22349824
- RNF187: ExTRI2; PMID 31477177
- ROCK1: ExTRI2 (5 up, 4 down); PMID 22583596, 24019071, 30902967, 29024000
- RRBP1: ExTRI2 (2 up, 2 down); PMID 11404076, 30024600, 30106161
- RUNX1: ExTRI2 (3 up, 1 down); PMID 16888092, 20628604, 26204127
- RUNX3: ExTRI2 (2 up, 0 down); PMID 23086478, 24301524
- S100A16: ExTRI2; PMID 25287362
- S100A4: ExTRI2; PMID 25786100
- SCG2: ExTRI2; PMID 27471554, 34314836
- SCGB1A1 (secretoglobin family 1A member 1): ExTRI2; PMID 36290742
- SCGB3A2: ExTRI2; PMID 22797898
- SETMAR: ExTRI2; PMID 23964856
- SHH: ExTRI2; PMID 23027863, 16799564, 23255052, 22232070, 19536070
- SHQ1: ExTRI2; PMID 30323192
- SIGIRR: ExTRI2 (2 up, 0 down); PMID 36410023
- SIRT1 (sirtuin 1): ExTRI2; PMID 36322781
- SKP2: ExTRI2 (3 up, 1 down); PMID 24141420, 15998794, 17560996, 27084744, 16608439
- SLC16A1: ExTRI2; PMID 26872974
- SLC1A2: ExTRI2 (2 up, 0 down); PMID 32650029
- SLC2A3: ExTRI2; PMID 29717634
- SLC5A5: ExTRI2 (2 up, 0 down); PMID 23594881, 18664540
- SMAD3: ExTRI2 (4 up, 0 down); PMID 36739740, 25914224, 37119765, 28424456
- SMN1: ExTRI2; PMID 23579095
- SMYD1: ExTRI2; PMID 19620969
- SNAI1: ExTRI2, GOA (27 up, 2 down); PMID 20951801, 25118938, 24684482, 23124652, 23053901, 28586004, 22038626, 31673056 and 15 more
